A drug

[Properties]
* Formula: C7H7ClNO2S. Na
* Exact mass: 226.9784
* Mol weight: 227.64

[Efficacy]
* Disinfectant

This drug is Tosylchloramide sodium (INN).
KEGG drug D02445
Also called: Chloramine T

[Classification]
* Anatomical Therapeutic Chemical (ATC) classification > D DERMATOLOGICALS > D08 ANTISEPTICS AND DISINFECTANTS > D08A ANTISEPTICS AND DISINFECTANTS > D08AX Other antiseptics and disinfectants > D08AX04 Tosylchloramide sodium

[Comment]
* ATC code: D08AX04

[Cross-references]
* CAS: 127-65-1
* PubChem: 7849503
* ChEBI: 53767
* LigandBox: D02445
* J-GLOBAL: J3.263H
